MAFA (v-maf musculoaponeurotic fibrosarcoma oncogene homolog A (avian))
Signalling relations curated in SPIKE. Organism: Homo sapiens.

Member of: MAF (family)